Characterised fungal biosynthetic genes: berkeleylactones (FunBGCs)

Organism: Penicillium turbatum NRRL 5630

Genes, in cluster order
- beklC (WBY61500.1; 250 aa, +): short-chain dehydrogenase/reductase BeklC

References: PMID 36524608